Cytochrome P450 1B1 (gene CYP1B1, UniProt Q64429, HMDBP13436); also called CYPIB1, Cytochrome P450CMEF, Hydroperoxy icosatetraenoate dehydratase, Cytochrome P450EF

Organism: Mus musculus
EC: 1.14.14.1, 4.2.1.152
Specific function: A cytochrome P450 monooxygenase involved in the metabolism of various endogenous substrates, including fatty acids, steroid hormones and vitamins (By similarity). Mechanistically, uses molecular oxygen inserting one oxygen atom into a substrate, and reducing the second into a water molecule, with two electrons provided by NADPH via cytochrome P450 reductase (NADPH--hemoprotein reductase) (By similarity). Exhibits catalytic activity for the formation of hydroxyestrogens from 17beta-estradiol (E2), namely 2- and 4-hydroxy E2 (PubMed:23821647). Metabolizes testosterone and progesterone to B or D ring hydroxylated metabolites (By similarity). May act as a major enzyme for all-trans retinoic acid biosynthesis in extrahepatic tissues. Catalyzes two successive oxidative transformation of all-trans retinol to all-trans retinal and then to the active form all-trans retinoic acid (PubMed:15258110). Catalyzes the epoxidation of double bonds of certain PUFA. Converts arachidonic acid toward epoxyeicosatrienoic acid (EpETrE) regioisomers, 8,9-, 11,12-, and 14,15- EpETrE, that function as lipid mediators in the vascular system (PubMed:15258110). Additionally, displays dehydratase activity toward oxygenated eicosanoids hydroperoxyeicosatetraenoates (HpETEs). This activity is independent of cytochrome P450 reductase, NADPH, and O2 (By similarity). Also involved in the oxidative metabolism of xenobiotics, particularly converting polycyclic aromatic hydrocarbons and heterocyclic aryl amines procarcinogens to DNA-damaging products (By similarity). Plays an important role in retinal vascular development. Under ambient/hyperoxic O2 conditions, promotes angiogenesis and capillary morphogenesis of retinal endothelial cells and pericytes, likely by metabolizing the oxygenated products symptomatic of oxidative stress (PubMed:19005183, PubMed:20032512, PubMed:23568032). Also, contributes to oxidative homeostasis and ultrastructural organization and function of trabecular meshwork tissue through modulation of POSTN expression (PubMed:23979599).
Domains: p450 (PF00067)

Reactions:
RH+reduced flavoprotein + Oxygen = ROH+oxidized flavoprotein + Water (experimental data)

Associated metabolites:
Epoxyeicosatrienoic acid

Pathways:
arachidonate metabolism; Chemical carcinogenesis - DNA adducts (map05204); Chemical carcinogenesis - reactive oxygen species (map05208); Chemical carcinogenesis - receptor activation (map05207); Metabolism of xenobiotics by cytochrome P450 (map00980); MicroRNAs in cancer (map05206); Ovarian steroidogenesis (map04913); retinol metabolism; Steroid hormone biosynthesis (map00140); Tryptophan metabolism (map00380)

Gene Ontology:
Biological process: regulation of reactive oxygen species metabolic process; angiogenesis; cellular aromatic compound metabolic process; negative regulation of NF-kappaB transcription factor activity; response to toxin; cellular response to hydrogen peroxide; nitric oxide biosynthetic process; toxin metabolic process; collagen fibril organization; cellular response to organic cyclic compound; negative regulation of cell proliferation; positive regulation of translation; positive regulation vascular endothelial growth factor production; positive regulation of angiogenesis; estrogen metabolic process; intrinsic apoptotic signaling pathway in response to oxidative stress; arachidonic acid metabolic process; endothelial cell migration; endothelial cell-cell adhesion; retina vasculature development in camera-type eye; negative regulation of cell adhesion mediated by integrin; trabecular meshwork development; retinal blood vessel morphogenesis; positive regulation of receptor signaling pathway via JAK-STAT; membrane lipid catabolic process; blood vessel morphogenesis; benzene-containing compound metabolic process; negative regulation of cell migration; positive regulation of reactive oxygen species metabolic process; cell adhesion; positive regulation of smooth muscle cell migration; positive regulation of DNA biosynthetic process; xenobiotic metabolic process; positive regulation of apoptotic process; retinol metabolic process; DNA modification; steroid metabolic process; retinal metabolic process
Cellular component: endoplasmic reticulum membrane; mitochondrion; nucleus; intracellular membrane-bounded organelle
Molecular function: iron ion binding; estrogen 16-alpha-hydroxylase activity; hydroperoxy icosatetraenoate dehydratase activity; oxidoreductase activity, acting on paired donors, with incorporation or reduction of molecular oxygen, reduced flavin or flavoprotein as one donor, and incorporation of one atom of oxygen; oxidoreductase activity; monooxygenase activity; heme binding; aromatase activity

References:
PMID 16141072, PMID 21183079, PMID 23821647, PMID 7772257, PMID 8195121, PMID 7505439, PMID 15258110, PMID 19005183, PMID 20032512, PMID 23692925, PMID 23979599